GPAA1: pathway-derived functional interactions
Reactome functional interaction network. Organism: Homo sapiens.

GPAA1 acts on [catalysis] PLAUR.
GPAA1 is functionally linked, without direction, to [same complex] PIGK, PIGS, PIGT, PIGU.